Category: Large intestine
Organism: Homo sapiens
Source: UniProt tissue, tissue

Members (21):
ACKR2, CACUL1, CFTR, CYP3A4, FABP2, HAS1, HSPB1, HTR3A, HTR3B, LYPD8, MET, MUC13, MUC21, NPEPPS, PRSS33, RBPMS, RNGTT, SORBS2, STK25, TFF1, USH2A